MNXR150736: ent-kaurene monooxygenase

Reaction: ent-kaur-16-ene + 3 a reduced flavin + 3 O2 = ent-kaur-16-en-19-oate + 3 an oxidized flavin + 4 H2O
Not balanced or not checked.
Compounds:
- ent-kaur-16-ene (MNXM1188; chebi:15415), C20H32, charge 0, SMILES C=C1C[C@@]23CC[C@@H]4C(C)(C)CCC[C@@]4(C)[C@@H]2CC[C@@H]1C3
- a reduced flavin (MNXM728238; chebi:62787), C12H11N4O2*, charge 0, SMILES [*]N1C2=CC(C)=C(C)C=C2NC2=C1NC(=O)NC2=O
- O2 (MNXM735438; chebi:15379), O2, charge 0, SMILES O=O
- ent-kaur-16-en-19-oate (MNXM728350; chebi:57297), C20H29O2, charge -1, SMILES C=C1C[C@@]23CC[C@H]4[C@@](C)(CCC[C@@]4(C)C(=O)[O-])[C@@H]2CC[C@@H]1C3
- an oxidized flavin (MNXM729100; chebi:60531), C12H8N4O2*, charge -1, SMILES [*]N1C2=CC(C)=C(C)C=C2N=C2C(=O)[N-]C(=O)N=C21
- H2O (WATER; mnx:WATER), H2O, charge 0, SMILES [H]O[H]
EC numbers: 1.14.14.86 (ent-kaurene monooxygenase)

The same reaction in each source database:
- MetaCyc RXN-13190: ent-kaurene + 3 dioxygen + 3 a reduced [NADPH-hemoprotein reductase] => ent-kaur-16-en-19-oate + 4 H2O + 3 an oxidized [NADPH-hemoprotein reductase] + H+
